Regulon: SahR regulon
Organism: Phenylobacterium zucineum HLK1
Source: RegPrecise 3
Regulator type: Transcription factor
Regulation mode: repressor
Size: 6 genes in 3 operons
Method: comparative genomics reconstruction; positions are relative to the first gene's start codon
Biological process: Methionine metabolism
Effector: S-adenosylhomocysteine
Regulator family: ArsR
Regulator locus tag: PHZ_c2652
Regulog: SahR - Caulobacterales

Regulated operons:
Operon ahcY
  Site: ACATAAAGACTTCTTTATAT at -88 (score 6.1)
  ahcY (PHZ_c0093): Adenosylhomocysteinase (EC 3.3.1.1)
Operon sahR-metF-metH2-metH
  Site: ACATAAAGATATCTTTATGT at -26 (score 6.9)
  sahR (PHZ_c2652): Transcriptional regulator of methionine metabolism, ArsR family
  metF (PHZ_c2651): 5,10-methylenetetrahydrofolate reductase (EC 1.5.1.20)
  metH2 (PHZ_c2650): 5-methyltetrahydrofolate--homocysteine methyltransferase (EC 2.1.1.13)
  metH (PHZ_c2649): 5-methyltetrahydrofolate--homocysteine methyltransferase (EC 2.1.1.13)
Operon metK
  Site: ACATAAAGATTTCTTTATAG at -84 (score 6.1)
  metK (PHZ_c3448): S-adenosylmethionine synthetase (EC 2.5.1.6)
